Pathway: glutathione biosynthesis
Organism: Gloeobacter violaceus (strain ATCC 29082 / PCC 7421)

Class: Sulfur metabolism

Sub-pathway: glutathione from L-cysteine and L-glutamate
Step 2 of 2: Glutathione synthetase, gene gshB (gll3682), UniProt Q7NF44, EC 6.3.2.3
  gamma-L-glutamyl-L-cysteine + glycine + ATP = glutathione + ADP + phosphate + H(+) [RHEA:13557]
  Cofactors: Mg(2+), Mn(2+)
  Evidence for the pathway: by sequence model
